EC 1.13.11.31, arachidonate 12-lipoxygenase (SABIO-RK enzyme)
Other names: arachidonate:oxygen 12-oxidoreductase; Delta12-lipoxygenase; 12-lipoxygenase; 12Delta-lipoxygenase; C-12 lipoxygenase; 12S-lipoxygenase; leukotriene A4 synthase; LTA4 synthase
Class: Oxidoreductases > Acting on single donors with incorporation of molecular oxygen > With incorporation of two atoms of oxygen

Reactions measured:
- O2 + Arachidonate <-> 12-HPETE
- O2 + Eicosapentaenoic acid <-> (5Z,8Z,10E,14Z,17Z)-(12S)-12-Hydroperoxyeicosapentaenoic acid
- O2 + 8,11,14-Eicosatrienoate <-> (8Z,10E,14Z)-(12S)-12-Hydroperoxyeicosa-8,10,14-trienoate
- O2 + Arachidonate <-> H2O + Leukotriene A4
- O2 + Linoleate <-> (9Z,11E)-(13S)-13-Hydroperoxyoctadeca-9,11-dienoate
- 2 H2O + O2 + 2 Leukotriene A4 <-> Lipoxin
- H2O + O2 + 5,6-EET <-> 5,6-Epoxy-12-hydroxyeicosatrienoic acid